Organism: Bos taurus
Type: enzyme
General function: Involved in nucleic acid binding

Associated metabolites
Zinc

Protein: ZNF521 protein (gene ZNF521, UniProt A7Z030, BMDBP02362)